Glutathione
Macaca mulatta, Comparative Toxicogenomics Database, MeSH D005978

Effects on cell and tissue processes:
- [[Air Pollutants results in increased abundance of Particulate Matter] which affects glutathione metabolic process] which results in decreased abundance of Glutathione, in Fibroblasts, Cells, Cultured (PMID 38130933)
